PDE11A (Homo sapiens): relations recorded in Comparative Toxicogenomics Database
This database curates links between chemicals and genes. Its gene-to-gene pairs are inferred by rule, often only because both genes are linked to the same chemical, so the cited papers may not show a direct effect.

PDE11A controls consumption of 3',5'-cyclic AMP [PMID 10725373]; 3',5'-cyclic GMP [PMID 8557689, 10725373, 17307970].
PDE11A has its expression controlled by NOG [PMID 27188386].
PDE11A is affected by (+)-catechin [PMID 24763279]; 3-isobutyl-1-methyl-7H-xanthine [PMID 10725373]; Aflatoxin B2 alpha [PMID 30157460]; CGP 52608 [PMID 28238834]; Glyphosate [PMID 28711546]; N(alpha)-methyl-L-tryptophan [PMID 31054353]; O-methyleugenol [PMID 32234424]; aflatoxin B1 [PMID 21641981, 27153756]; all-trans-retinoic acid [PMID 21934132]; aristolochic acid A [PMID 33212167]; benzene-1,2,4-triol [PMID 24530881]; benzo[a]pyrene [PMID 22316170, 27901495, 32234424]; bis(2-ethylhexyl) phthalate [PMID 31163220]; bisphenol A [PMID 31601247]; butanal [PMID 26079696]; cisplatin [PMID 27392435]; dipyridamole [PMID 10725373]; dorsomorphin [PMID 27188386]; fulvestrant [PMID 31601247]; hydroquinone [PMID 31256213]; methylmercury chloride [PMID 20864626, 23179753]; panobinostat [PMID 27188386]; paracetamol [PMID 29067470, 33387578]; perfluorononanoic acid [PMID 32588087]; silicon dioxide [PMID 25895662].
PDE11A is affected by sodium arsenite [PMID 28589171]; trichostatin A [PMID 24935251]; valproic acid [PMID 23179753, 26272509, 27188386, 29154799].
PDE11A is in a complex with RORA.